Left side:
- L-seryl-[protein]: GENERIC:9863; reactive part L-serine residue (CHEBI:29999)
- butanoyl-CoA [butyryl-CoA(4−)]: CHEBI:57371; formula C25H38N7O17P3S, charge -4; SMILES CCCC(=O)SCCNC(=O)CCNC(=O)[C@H](O)C(C)(C)COP(=O)([O-])OP(=O)([O-])OC[C@H]1O[C@@H](n2cnc3c(N)ncnc32)[C@H](O)[C@@H]1OP(=O)([O-])[O-]
Right side:
- O-butanoyl-L-seryl-[protein]: GENERIC:17461; reactive part O-butanoyl-L-serine residue (CHEBI:177287)
- CoA [coenzyme A(4−)]: CHEBI:57287; formula C21H32N7O16P3S, charge -4; SMILES CC(C)(COP(=O)([O-])OP(=O)([O-])OC[C@H]1O[C@@H](n2cnc3c(N)ncnc32)[C@H](O)[C@@H]1OP(=O)([O-])[O-])[C@@H](O)C(=O)NCCC(=O)NCCS
Reaction SMILES (left to right): *N[C@@H](CO)C(*)=O.CCCC(=O)SCCNC(=O)CCNC(=O)[C@H](O)C(C)(C)COP(=O)([O-])OP(=O)([O-])OC[C@H]1O[C@@H](N2C=NC3=C2N=CN=C3N)[C@H](O)[C@@H]1OP(=O)([O-])[O-]>>*N[C@@H](COC(=O)CCC)C(*)=O.CC(C)(COP(=O)([O-])OP(=O)([O-])OC[C@H]1O[C@@H](N2C=NC3=C2N=CN=C3N)[C@H](O)[C@@H]1OP(=O)([O-])[O-])[C@@H](O)C(=O)NCCC(=O)NCCS
Status: approved, chemically balanced.

Enzymes curated in Swiss-Prot (4 proteins, 4 organisms):
- Homo sapiens (Human): MBOAT4, Membrane-bound ghrelin O-acyltransferase MBOAT4 (Q96T53; physiological direction left-to-right; experimental; PMID:18443287)
- Danio rerio (Zebrafish) (Brachydanio rerio): mboat4, Membrane-bound ghrelin O-acyltransferase mboat4 (B1Q006; physiological direction left-to-right; by similarity)
- Mus musculus (Mouse): Mboat4, Membrane-bound ghrelin O-acyltransferase MBOAT4 (P0C7A3; physiological direction left-to-right; by similarity)
- Rattus norvegicus (Rat): Mboat4, Membrane-bound ghrelin O-acyltransferase MBOAT4 (B1Q005; physiological direction left-to-right; by similarity)

Literature: PMID:18443287

These participants make up RHEA:68276: L-seryl-[protein] + butanoyl-CoA = O-butanoyl-L-seryl-[protein] + CoA
Gene Ontology function: GO:0016412 serine O-acyltransferase activity
Specific form of: L-seryl-[protein] + a fatty acyl-CoA = O-fatty acyl-L-seryl-[protein] + CoA (RHEA:68272)
